# C1QTNF5
Organism: Homo sapiens
Identifier: Q9BXJ0
Protein name: Complement C1q tumor necrosis factor-related protein 5

Regulation collected from pathway and interaction resources:
1. HNF4A (Hepatocyte nuclear factor 4-alpha) induces transcription of C1QTNF5 [DoRothEA-A, ExTRI, HTRI, HTRIdb, SIGNOR, TRRUST, DoRothEA confidence A; PMID 20621834]
2. Binding partners, no direction known: C1QTNF5 [HINT, HPRD; PMID 12944416, 24531000]

Intercellular roles and location: adhesion, cell adhesion, extracellular, intracellular, ligand, plasma membrane, secreted, tight junction